lysophosphatidylcholine acyltransferase / lyso-PAF acetyltransferase
KEGG ortholog K13510
Symbol: LPCAT1_2
EC: 2.3.1.23, 2.3.1.67

Reactions catalysed
Acyl-CoA + 1-Acyl-sn-glycero-3-phosphocholine <=> CoA + Phosphatidylcholine (R01318)
Acetyl-CoA + 1-Organyl-2-lyso-sn-glycero-3-phosphocholine <=> CoA + 2-Acetyl-1-alkyl-sn-glycero-3-phosphocholine (R03437)
Acyl-CoA + 1-Organyl-2-lyso-sn-glycero-3-phosphocholine <=> CoA + 1-Radyl-2-acyl-sn-glycero-3-phosphocholine (R03438)
Acyl-CoA + 1-Acyl-sn-glycero-3-phosphoglycerol <=> CoA + Phosphatidylglycerol (R09036)

Pathways
Glycerophospholipid metabolism (map00564)
Ether lipid metabolism (map00565)
Metabolic pathways (map01100)

Functional classification
KEGG Orthology (KO) > Brite Hierarchies > Protein families: metabolism > Lipid biosynthesis proteins
Enzymes > 2. Transferases > 2.3  Acyltransferases > 2.3.1  Transferring groups other than aminoacyl groups > 2.3.1.23  1-acylglycerophosphocholine O-acyltransferase
Enzymes > 2. Transferases > 2.3  Acyltransferases > 2.3.1  Transferring groups other than aminoacyl groups > 2.3.1.67  1-alkylglycerophosphocholine O-acetyltransferase
Lipid biosynthesis proteins > Phospholipid acyltransferase > LPAAT/LPLAT

Genes in model organisms
Homo sapiens (human): LPCAT2, LPCAT1
Mus musculus (house mouse): Lpcat1, Lpcat2, Lpcat2b
Drosophila melanogaster (fruit fly): LPCAT
Arabidopsis thaliana (thale cress): AT1G80950, AT2G45670
Rattus norvegicus (rat): Lpcat2, Lpcat2b, Lpcat1
Danio rerio (zebrafish): 101884921, lpcat2, lpcat1
Oryza sativa japonica (Japanese rice): 136354874, 4338527, 4342043

Cross-references
GO: 0047184 0047192

References
Harayama T et al. Biosynthesis of phosphatidylcholine by human lysophosphatidylcholine acyltransferase 1. J Lipid Res 50:1824-31 (2009) doi:10.1194/jlr.M800500-JLR200
Shindou H et al. A single enzyme catalyzes both platelet-activating factor production and membrane biogenesis of inflammatory cells. Cloning and characterization of acetyl-CoA:LYSO-PAF acetyltransferase. J Biol Chem 282:6532-9 (2007) doi:10.1074/jbc.M609641200
